JZL195
Mus musculus, Comparative Toxicogenomics Database, MeSH C000592052

JZL195 results in decreased activity of protein:
- Faah, Mgll (PMID 27307500)

Effects on cell and tissue processes:
- [4-(2-(4-chlorophenyl)ethyl)-1-piperidinecarboxylic acid 2-(methylamino)-2-oxoethyl ester results in increased associative learning] which results in increased susceptibility to JZL195 (PMID 27307500)
- Rimonabant inhibits the reaction [[4-(2-(4-chlorophenyl)ethyl)-1-piperidinecarboxylic acid 2-(methylamino)-2-oxoethyl ester results in increased associative learning] which results in increased susceptibility to JZL195] (PMID 27307500)
- CNR1 protein affects the reaction [JZL195 affects excitatory postsynaptic potential], in Hippocampus (PMID 29432698)
- GRIA2 protein modified form affects the reaction [JZL195 affects excitatory postsynaptic potential], in Hippocampus (PMID 29432698)
- JZL195 affects excitatory postsynaptic potential, in Hippocampus (PMID 29432698)
